TFDP1: pathway-derived functional interactions
Reactome functional interaction network. Organism: Homo sapiens.

- TFDP1 acts on [activation, expression control, inhibition, same complex, same reaction] E2F4.
- TFDP1 acts on [activation, inhibition] TRIM28.
- TFDP1 acts on [activation, same complex, same reaction, shared input] E2F2, E2F3, LIN37, LIN52, LIN54, LIN9, RBBP4.
- TFDP1 acts on [activation, same complex, same reaction] E2F5.
- TFDP1 acts on [activation, same complex, shared input] E2F6, TOPBP1.
- TFDP1 acts on [activation] MEF2C, PRMT5.
- TFDP1 acts on and is inhibited (-) by [activation, inhibition, same complex, same reaction, shared input] HDAC1.
- TFDP1 acts on and is inhibited (-) by [activation, inhibition, same complex, same reaction] RBL1, RBL2.
- TFDP1 acts on and is inhibited (-) by [activation, inhibition, same complex, shared input] RB1.
- TFDP1 acts on and is inhibited (-) by [activation, inhibition] CEBPA, E2F7, HBP1, SIRT1, SMARCA2.
- TFDP1 inhibits (-) [inhibition, same complex, same reaction, shared input] SP1.
- TFDP1 inhibits (-) [inhibition, same complex, shared input] MAX, SPI1.
- TFDP1 inhibits (-) [inhibition] MYC, TBP.
- TFDP1 inhibits (-) and is acted on by [expression control, inhibition, same complex, same reaction, shared input] E2F1.
- TFDP1 is acted on by [activation] ATM, CCNA2.
- TFDP1 is acted on by [expression control] ZNF263.
- TFDP1 is functionally linked, without direction, to [activation, catalysis, inhibition, same reaction] CCND1.
- TFDP1 is functionally linked, without direction, to [activation, catalysis, inhibition] CCND2, CCND3, CDK4, CDK6.
- TFDP1 is functionally linked, without direction, to [activation, inhibition, same complex, shared input] CDK2.
- TFDP1 is functionally linked, without direction, to [activation, inhibition] CCNE1.
- TFDP1 is functionally linked, without direction, to [catalysis, inhibition] CDKN1A, CDKN1B.
- TFDP1 is functionally linked, without direction, to [same complex, same reaction, shared input] CREBBP, EP300, KAT2B, TP53.
- TFDP1 is functionally linked, without direction, to [same complex, shared input] AATF, CBX3, CBX4, CTBP1, DNMT1, EED, EHMT1, EHMT2, EPC1, EZH2, HDAC3, L3MBTL2, MGA, PCGF6, RBBP7, RING1, RNF2, RYBP, SMAD2, SMAD3, SMAD4, SUV39H1, SUZ12, TFE3, YAF2, YY1.
- TFDP1 is functionally linked, without direction, to [same reaction] MAML1, MAML2, MAML3, MYBL2, MYOD1, NOTCH1, RBPJ, SNW1.
- TFDP1 is functionally linked, without direction, to [shared input] ELF1, GSC.
- TFDP1 is inhibited by (-) [activation, inhibition, same reaction] TFDP2.
- TFDP1 is inhibited by (-) [inhibition] CCNE2, CDKN2A.